EC 1.1.1.176: 12alpha-hydroxysteroid dehydrogenase

Class: Oxidoreductases (EC 1.-.-.-) > Acting on the CH-OH group of donors (EC 1.1.-.-) > With NAD(+) or NADP(+) as acceptor (EC 1.1.1.-)
Reaction catalysed:
- cholate + NADP(+) = 3alpha,7alpha-dihydroxy-12-oxo-5beta-cholanate + NADPH + H(+)
Rhea reactions: cholate + NADP(+) = 3alpha,7alpha-dihydroxy-12-oxo-5beta-cholanate + NADPH + H(+) (RHEA:14129)
Comments:
- Catalyzes the oxidation of the 12alpha-hydroxy group of bile acids, both in their free and conjugated form.
- Also acts on bile alcohols.

Swiss-Prot proteins (1 in 1 organisms):
- Clostridium sp. (strain ATCC 29733 / VPI C48-50): HMPREF0262_01073 (P21215)
